# IFFO2
Organism: Homo sapiens
Identifier: Q5TF58
Protein name: Intermediate filament family orphan 2

Regulation collected from pathway and interaction resources:
1. AR (Androgen receptor) regulates transcription of IFFO2 [HTRIdb; PMID 20610535]
2. ESR2 (Estrogen receptor beta) regulates transcription of IFFO2 [PAZAR; PMID 21235772]
3. SMARCA4 (SWI/SNF-related matrix-associated actin-dependent regulator of chromatin subfamily A member 4) regulates transcription of IFFO2 [PAZAR; PMID 19505939]

Intercellular roles and location: intracellular